MNXR132972: protein-glutamine gamma-glutamyltransferase

Reaction: Benzyloxycarbonyl-Gln-Ala + N,N-dimethyl-1,4-phenylenediamine = NH4(+) + Protein N5-alkylglutamine
Not balanced or not checked.
Compounds:
- Benzyloxycarbonyl-Gln-Ala (MNXM167190; sabiorkM:20815)
- N,N-dimethyl-1,4-phenylenediamine (MNXM3664; chebi:15783), C8H12N2, charge 0, SMILES CN(C)C1=CC=C(N)C=C1
- NH4(+) (MNXM729302; chebi:28938), H4N, charge 1, SMILES [H][N+]([H])([H])[H]
- Protein N5-alkylglutamine (MNXM732494; sabiorkM:6755), C6H8N3O3*3, charge 0, SMILES [*]NC(=O)CCC(NC([*])=O)C(=O)N[*]
EC numbers: 2.3.2.13 (protein-glutamine gamma-glutamyltransferase)

The same reaction in each source database:
- SABIO-RK 6827: N,N-Dimethyl-1,4-phenylenediamine + Benzyloxycarbonyl-Gln-Ala = NH3 + Protein N5-alkylglutamine
